EC 4.6.1.12, 2-C-methyl-D-erythritol 2,4-cyclodiphosphate synthase (SABIO-RK enzyme)
Other names: 2-phospho-4-(cytidine 5'-diphospho)-2-C-methyl-D-erythritol CMP-lyase (cyclizing; 2-C-methyl-D-erythritol 2,4-cyclodiphosphate-forming); MECDP-synthase; 2-phospho-4-(cytidine 5'-diphospho)-2-C-methyl-D-erythritol CMP-lyase (cyclizing)
Class: Lyases > Phosphorus-oxygen lyases > Phosphorus-oxygen lyases

Reactions measured:
- 2-Phospho-4-(cytidine 5'-diphospho)-2-C-methyl-D-erythritol <-> CMP + 2-C-Methyl-D-erythritol 2,4-cyclodiphosphate